Ortholog: type IV secretion system protein TrbD
KEGG ortholog K20529
Symbol: trbD

## Pathways
* Quorum sensing (map02024)

## Functional classification
* KEGG Orthology (KO) > Brite Hierarchies > Protein families: signaling and cellular processes > Secretion system
* Secretion system > Type IV secretion system > Trb secretion system protein

## Cross-references
* COG: COG5268
* TC: 3.A.7.4

## References
* Alt-Morbe J et al. The conjugal transfer system of Agrobacterium tumefaciens octopine-type Ti plasmids is closely related to the transfer system of an IncP plasmid and distantly related to Ti plasmid vir genes. J Bacteriol 178:4248-57 (1996) PMID:8763954
* Torres Tejerizo G et al. Rhizobial plasmid pLPU83a is able to switch between different transfer machineries depending on its genomic background. FEMS Microbiol Ecol 88:565-78 (2014) doi:10.1111/1574-6941.12325
